4-hydroxymandelate degradation in Acinetobacter baylyi ADP1
Subsystem of OptFlux repository model iAbaylyiV4, a genome-scale metabolic model of Acinetobacter baylyi ADP1. It holds 2 reactions and 3 genes.
The model file names no subsystems; reactions are grouped by the subsystem or pathway that their identifiers have in BiGG, VMH, KEGG or MetaCyc, so a group may be only a fragment of its pathway.

reaction | equation | compartment | EC | gene rule | PMID
hydroxybenzaldehyde dehydrogenase | 4-hydroxybenzaldehyde + nad + h2o <-> nadh + p-hydroxybenzoate | cytosol | - | areC or ACIAD_RS07955 | -
4-hydroxybenzoate 3-monooxygenase | o2 + nadph + p-hydroxybenzoate -> nadp + protocatechuate + h2o | cytosol | - | pobA | -